Reactions and enzymes of one metabolic pathway
1. NADH + ubiquinone + 6 H+[side 1] = NAD+ + ubiquinol + 7 H+[side 2]
   enzyme: NADH:ubiquinone reductase (H+-translocating) (EC 7.1.1.2) [Homo sapiens NDUFS1, NDUFS2, NDUFS3, NDUFS7, NDUFS8, NDUFV1, NDUFV2, MT-ND1, MT-ND2, MT-ND3, MT-ND4L, MT-ND4; Mus musculus Ndufs1, Ndufs2, Ndufs3, Ndufs7, Ndufs8, Ndufv1, Ndufv2, Mtnd1, mt-Nd2, mt-Nd3, Mtnd4l, Mtnd4; Arabidopsis thaliana At1g79010, At1g16700, EMB1467, NAD7, NAD9, At5g11770, At5g08530, At4g02580, ND1, ND2, ND3, ND4L; Bacillus subtilis subsp. subtilis str. 168 ahpF]; NADH:ubiquinone reductase (Na+-transporting) (EC 7.2.1.1); NADPH dehydrogenase (quinone) (EC 1.6.5.10) [Homo sapiens CBR3, CBR4; Mus musculus Cbr3, Cbr4; Escherichia coli K-12 mdaB, nfsA]; NADH dehydrogenase (quinone) (EC 1.6.5.11); NAD(P)H dehydrogenase (quinone) (EC 1.6.5.2) [Homo sapiens NQO1; Mus musculus Nqo1; Escherichia coli K-12 chrR, kefF, kefG, nfsB, wrbA, qorB; Arabidopsis thaliana FQR1, At4g27270, At4g36750, At5g58800, NQR]; NADH:quinone reductase (non-electrogenic) (EC 1.6.5.9) [Saccharomyces cerevisiae S288C NDE1, NDE2, NDI1; Escherichia coli K-12 ndh; Arabidopsis thaliana NDA1, NDA2, NDB1, NDB2, NDB3, NDB4, NDC1]; NADH dehydrogenase (EC 1.6.99.3); dihydrolipoyl dehydrogenase (EC 1.8.1.4) [Homo sapiens DLD; Mus musculus Dld; Saccharomyces cerevisiae S288C LPD1; Escherichia coli K-12 lpdA; Arabidopsis thaliana LPD1, LPD2; Bacillus subtilis subsp. subtilis str. 168 pdhD, bfmBC, acoL]; alcohol dehydrogenase (EC 1.1.1.1) [Homo sapiens ADH1A, ADH1B, ADH1C, ADH6, ADH7, ADH5; Mus musculus Adh1, Adh7, Adh5; Saccharomyces cerevisiae S288C ADH1, ADH2, ADH3, ADH4, ADH5, SFA1; Escherichia coli K-12 yiaY, adhE, adhP, eutG, frmA; Arabidopsis thaliana ADH1, At1g22430, At1g22440, At1g32780, At1g64710, At4g22110, At5g24760, At5g42250, ADH2]
   note: natural substrates, multi-step reaction
   ids: KEGG R02163; MetaCyc NADH-DEHYDROG-A-RXN,RXN0-5330; SABIO-RK 11397,566; BRENDA BR36921,BS377313
2. H+ + dioxygen + reduced c-type cytochrome = H+ + H2O + oxidized c-type cytochrome
   enzyme: cytochrome-c oxidase (EC 7.1.1.9) [Homo sapiens MT-CO1, MT-CO2, MT-CO3; Mus musculus Mtco1, Mt-co2, mt-Co3; Saccharomyces cerevisiae S288C COX1, COX2, COX3; Arabidopsis thaliana COX1, COX2, COX3; Bacillus subtilis subsp. subtilis str. 168 ctaD, ctaC, ctaE, ctaF]
   note: natural substrates, generic, protein
   ids: MetaCyc CYTOCHROME-C-OXIDASE-RXN
3. Fe3+ + reduced rusticyanin = Fe2+ + oxidized rusticyanin
   enzyme: iron:rusticyanin reductase (EC 1.16.9.1)
   note: natural substrates, generic
   ids: MetaCyc RXN-12075
4. oxidized rusticyanin + reduced Cyc1 cytochrome = oxidized Cyc1 cytochrome + reduced rusticyanin
   enzyme: no enzyme assigned
   note: natural substrates, generic, protein
   ids: MetaCyc RXN-12076
5. oxidized CycA1 cytochrome + ubiquinol = reduced CycA1 cytochrome + ubiquinone + H+
   enzyme: quinol-cytochrome-c reductase (EC 7.1.1.8) [Homo sapiens CYC1, UQCRFS1; Mus musculus Cyc1, Uqcrfs1; Saccharomyces cerevisiae S288C CYT1, COB, RIP1; Arabidopsis thaliana UCR1-1, UCR1-2]
   note: natural substrates, generic, protein
   ids: MetaCyc RXN-15829
6. reduced CycA1 cytochrome + oxidized rusticyanin = reduced rusticyanin + oxidized CycA1 cytochrome
   enzyme: no enzyme assigned
   note: natural substrates, generic, protein
   ids: MetaCyc RXN-15832
Gene names in square brackets are Swiss-Prot proteins with that EC number.

Pathway: Fe(II) oxidation (MetaCyc pathway; reactions matched in BKMS-react)